Organism: Homo sapiens
Source: OmniPath curated transcription factor targets

Targets, with the resources that list them (1):
- NPPA (natriuretic peptide A): CollecTRI, SIGNOR; PMID 21857646

Transcription factor: CAMTA1 (calmodulin binding transcription activator 1)
